Ctse (MGI:MGI:107361)
GO-CAM causal activity model. Organism: Mus musculus.

Annotated activities:
- Ctse has identical protein binding; input Ctse [PMID 15100295]